Organisms with evidence: Arabidopsis thaliana
Source: PlantCyc 17.0

Reactions in order:
1. sulfite + dioxygen + H2O => hydrogen peroxide + sulfate (EC 1.8.3.1)
   enzyme: sulfite oxidase [Arabidopsis thaliana], gene not recorded; evidence: PMID 16407262, 11598126, 15653809. Note: The cDNA encoding sulfite oxidase (SOX) was isolated from Arabidopsis thaliana and recombinant expressed in E. coli to confirm the molecular function. Sulfite oxidase is an enzyme that is activated by molybdenum cofactor. In contrast to its animal counterpart SOX lacks the heme domain, hence being the only known Mo enzyme that possesses no other redox-active centers. It has been demonstrated that the reaction catalyzed by sulfite oxidase involves the conversion of molecular oxygen into hydrogen peroxide which furthermore may oxidize sulfite in a non-enzymatically way. Therefore, the involvement of cytochrome c could be excluded as physiological electron acceptor. The subcellular localization of sulfite oxidase was found to be in peroxisomes using immunogold labeling and green fluorescent protein fused to the plant enzyme.

The pathway described above is: sulfite oxidation IV (sulfite oxidase)

Identifier: PWY-5326
Pathway class: Sulfite Oxidation
Linked pathways: sulfate -> assimilatory sulfate reduction II
References: PMID 8586770, 16407262, 15653809, 16307306, 11598126

Summary:
General background: Sulfite is generated endogenously by the metabolism of sulfur-containing amino acids such as methionine and cysteine. In addition, sulfite is formed from sulfur dioxide, an environmental pollutant, and is provided exogenously, either as a constituent of certain fruits, or as a preservative in dried fruits, vegetables and wine [PMID 8586770] [PMID 16407262]. Sulfite in excess will cause damage to the organism, by breaking disulfide bridges (sulfitolysis), forming metabolic inhibitors such as hydroxysulfonates and interfere with the availability of essential cations required for nutrition. About the pathway: Sulfite oxidation is different in plants and animals. In vertebrates the role of sulfite oxidation lays in the detoxification of sulfite derived from the decomposition of sulfur-containing amino acids. Plants assimilate sulfur by reducing sulfate via sulfite to sulfide to form cysteine. One major point is the different location of sulfite oxidase (SO). The enzyme is found in vertebrates in the mitochondria whereas the plant SO has been localized to the peroxisome [PMID 15653809]. Sulfite oxidation constitutes a converse pathway to sulfate assimilation which has been found in chloroplasts. Therefore, peroxisomal sulfite detoxification solves the problem of having two counteracting pathways in the same cell compartment [PMID 16307306]. In contrast to its animal counterpart SO lacks the heme domain, hence being the only known Mo enzyme that possesses no other redox-active centers [PMID 11598126]. It has been demonstrated that the reaction catalyzed by sulfite oxidase involves the conversion of molecular oxygen into hydrogen peroxide [PMID 16407262]. While sulfite produced during the process of sulfate assimilation is fast converted into sulfide, SO has been discussed to serve as 'safety valve' to detoxify increased levels of sulfite [PMID 16307306] which would be harmful to plants. Under such conditions (high sulfite concentration) the catalase in the peroxisomes is inhibited and excess hydrogen peroxide adds sulfite oxidizing capacities in a non-enzymatically way, hence both enzymatic and non-enzymatic steps are involved in the sulfite oxidation in plants [PMID 16407262].
